MNXR113260: cholest-4-en-3-one,NADH:oxygen oxidoreductase (26-hydroxylating)

Reaction: (25S)-3-oxocholest-4-en-26-ol (MNXM145957) + 2 an oxidized ferredoxin [iron-sulfur] cluster (MNXM178) + H2O (WATER) = 2 a reduced ferredoxin [iron-sulfur] cluster (MNXM169) + 2 H(+) (MNXM1) + O2 (MNXM735438) + cholest-4-en-3-one (MNXM973)
Mass and charge balanced.
Compounds:
- (25S)-3-oxocholest-4-en-26-ol (MNXM145957; chebi:83860), C27H44O2, charge 0, SMILES C[C@H](CO)CCC[C@@H](C)[C@H]1CC[C@H]2[C@@H]3CCC4=CC(=O)CC[C@]4(C)[C@H]3CC[C@]12C
- an oxidized ferredoxin [iron-sulfur] cluster (MNXM178; metacycM:Oxidized-ferredoxins), Fe2S2*8, charge 2, SMILES [*][*][Fe+3]1([*][*])[S-2][Fe+3]([*][*])([*][*])[S-2]1
- H2O (WATER; mnx:WATER), H2O, charge 0, SMILES [H]O[H]
- a reduced ferredoxin [iron-sulfur] cluster (MNXM169; metacycM:Reduced-ferredoxins), Fe2S2*8, charge 1, SMILES [*][*][Fe+2]1([*][*])[S-2][Fe+3]([*][*])([*][*])[S-2]1
- H(+) (MNXM1; mnx:PROTON), H, charge 1, SMILES [H+]
- O2 (MNXM735438; chebi:15379), O2, charge 0, SMILES O=O
- cholest-4-en-3-one (MNXM973; chebi:16175), C27H44O, charge 0, SMILES CC(C)CCC[C@@H](C)[C@H]1CC[C@H]2[C@@H]3CCC4=CC(=O)CC[C@]4(C)[C@H]3CC[C@]12C
EC numbers: 1.14.15.29 (cholest-4-en-3-one 26-monooxygenase [(25S)-3-oxocholest-4-en-26-oate forming])

The same reaction in each source database:
- KEGG R09859 (cholest-4-en-3-one,NADH:oxygen oxidoreductase (26-hydroxylating)): Cholest-4-en-3-one + 2 Reduced ferredoxin + 2 H+ + Oxygen <=> (25S)-26-Hydroxycholest-4-en-3-one + 2 Oxidized ferredoxin + H2O
- MetaCyc RXN-12848: cholest-4-en-3-one + dioxygen + 2 a reduced ferredoxin [iron-sulfur] cluster + 2 H+ => (25S)-26-hydroxycholest-4-en-3-one + H2O + 2 an oxidized ferredoxin [iron-sulfur] cluster
